INO2, Ino2p (Saccharomyces cerevisiae S288c)
============================================

Lipid-related gene in the LIPID MAPS Proteome Database (LMP007277). Gene ID 851701. UniProt P26798.

Synonyms: DIE1; SCS1
Function: Positive regulatory factor required for depression of the coregulated phospholipid biosynthetic enzymes. Also involved in the expression of ITR1.
Similarity: Contains 1 bHLH (basic helix-loop-helix) domain
Similarity: Contains 1 bHLH (basic helix-loop-helix) domain. {ECO:0000255 PROSITE-ProRule:PRU00981}.
Subcellular Location: Nucleus .
Subcellular Location: Nucleus {ECO:0000305}.
Subunit: Efficient DNA binding requires dimerization with another bHLH protein
Subunit: Efficient DNA binding requires dimerization with another bHLH protein. {ECO:0000250}.
GO function: DNA binding (IEA)
GO process: phospholipid biosynthetic process (IMP); positive regulation of transcription from RNA polymerase II promoter (IMP); transcription, DNA-templated (IEA)
GO component: nucleus (IDA)
Domains: Myc-type, basic helix-loop-helix (bHLH) domain